RHEA:16145: CMP-N-acetylneuraminate monooxygenase

Enzyme classification: EC 1.14.18.2, CMP-N-acetylneuraminate monooxygenase
Equation: CMP-N-acetyl-beta-neuraminate + 2 Fe(II)-[cytochrome b5] + O2 + 2 H(+) = CMP-N-glycoloyl-beta-neuraminate + 2 Fe(III)-[cytochrome b5] + H2O
Left side:
- CMP-N-acetyl-beta-neuraminate [CMP-N-acetyl-β-neuraminate(2−)]: CHEBI:57812; formula C20H29N4O16P, charge -2; SMILES CC(=O)N[C@H]1[C@H]([C@H](O)[C@H](O)CO)O[C@](OP(=O)([O-])OC[C@H]2O[C@@H](n3ccc(N)nc3=O)[C@H](O)[C@@H]2O)(C(=O)[O-])C[C@@H]1O
- O2 [dioxygen]: CHEBI:15379; formula O2, charge 0; SMILES O=O
- 2 x Fe(II)-[cytochrome b5]: GENERIC:10438; reactive part Fe(2+) (CHEBI:29033)
- 2 x H(+) [hydron]: CHEBI:15378; formula H, charge 1; SMILES [H+]
Right side:
- CMP-N-glycoloyl-beta-neuraminate [CMP-N-glycoloyl-β-neuraminate(2−)]: CHEBI:58376; formula C20H29N4O17P, charge -2; SMILES Nc1ccn([C@@H]2O[C@H](COP(=O)([O-])O[C@@]3(C(=O)[O-])C[C@H](O)[C@@H](NC(=O)CO)[C@H]([C@H](O)[C@H](O)CO)O3)[C@@H](O)[C@H]2O)c(=O)n1
- H2O [water]: CHEBI:15377; formula H2O, charge 0; SMILES O
- 2 x Fe(III)-[cytochrome b5]: GENERIC:10439; reactive part Fe(3+) (CHEBI:29034)
Reaction SMILES (left to right): [H][C@@]1([C@H](O)[C@H](O)CO)O[C@](OP(=O)([O-])OC[C@H]2O[C@@H](N3C=CC(N)=NC3=O)[C@H](O)[C@@H]2O)(C(=O)[O-])C[C@H](O)[C@H]1NC(C)=O.[Fe+2].[Fe+2].O=O.[H+].[H+]>>[H][C@@]1([C@H](O)[C@H](O)CO)O[C@](OP(=O)([O-])OC[C@H]2O[C@@H](N3C=CC(N)=NC3=O)[C@H](O)[C@@H]2O)(C(=O)[O-])C[C@H](O)[C@H]1NC(=O)CO.[Fe+3].[Fe+3].[H]O[H]
Status: approved, chemically balanced.
Gene Ontology function: GO:0030338 CMP-N-acetylneuraminate monooxygenase activity
Cross-references: MetaCyc 1.14.18.2-RXN; KEGG R01115

Enzymes curated in Swiss-Prot (11 proteins, 11 organisms):
- Asterias rubens (Common European starfish) (Asterias vulgaris): cnh, Cytidine monophosphate-N-acetylneuraminic acid hydroxylase (Q95V11; experimental; PMID:11589708)
- Cricetulus griseus (Chinese hamster) (Cricetulus barabensis griseus): CMAH, Cytidine monophosphate-N-acetylneuraminic acid hydroxylase (Q9WV23; experimental; PMID:12880951)
- Mus musculus (Mouse): Cmah, Cytidine monophosphate-N-acetylneuraminic acid hydroxylase (Q61419; experimental; PMID:1587278, PMID:22692205, PMID:8132639)
- Sus scrofa (Pig): Cytidine monophosphate-N-acetylneuraminic acid hydroxylase (O19074; experimental; PMID:8647250)
- Danio rerio (Zebrafish) (Brachydanio rerio): cmah, Cytidine monophosphate-N-acetylneuraminic acid hydroxylase (Q6GML1)
- Gorilla gorilla gorilla (Western lowland gorilla): CMAH, Cytidine monophosphate-N-acetylneuraminic acid hydroxylase (Q8MJC8)
- Macaca mulatta (Rhesus macaque): CMAH, Cytidine monophosphate-N-acetylneuraminic acid hydroxylase (Q9TUJ2)
- Pan paniscus (Pygmy chimpanzee) (Bonobo): CMAH, Cytidine monophosphate-N-acetylneuraminic acid hydroxylase (Q8MJD0)
- Pan troglodytes (Chimpanzee): CMAH, Cytidine monophosphate-N-acetylneuraminic acid hydroxylase (O97598; by similarity)
- Pongo pygmaeus (Bornean orangutan): CMAH, Cytidine monophosphate-N-acetylneuraminic acid hydroxylase (Q8MJC6)
- Xenopus laevis (African clawed frog): cmah, Cytidine monophosphate-N-acetylneuraminic acid hydroxylase (Q8AVF5)

Literature: PMID:11589708, PMID:12880951, PMID:22692205
